1-hexanoyl-sn-glycero-3-phosphocholine (cpd40971) in ModelSEED biochemistry

formula C14H30NO7P, charge 0; SMILES CCCCCC(=O)OC[C@@H](O)COP(=O)([O-])OCC[N+](C)(C)C; InChIKey WDNDPXJAUNUOFK-CYBMUJFWSA-N

Synonyms: (2R)-3-(hexanoyloxy)-2-hydroxypropyl 2-(trimethylazaniumyl)ethyl phosphate; (2R)-3-(hexanoyloxy)-2-hydroxypropyl 2-(trimethylazanumyl)ethyl phosphate; 1-caproyl-sn-glycero-3-phosphocholine; LPC 6:0/0:0; LPC(6:0/0:0); PC(6:0/0:0)

ChEBI 78215

Formed in:
- H2O + 1-hexanoyl-2-acyl-sn-glycero-3-phosphocholine <=> Carboxylic acid + 1-hexanoyl-sn-glycero-3-phosphocholine (rxn53513)
Consumed in:
- H2O + 1-hexanoyl-sn-glycero-3-phosphocholine => H+ + Choline + 1-hexanoyl-sn-glycero-3-phosphate (rxn51386)